MNXR202068: reaction in the MetaNetX namespace

Reaction: tRNA(Ser) (MNXM1091279) + L-homoserine (MNXM353) = L-homoseryl-tRNA(Ser) (MNXM1563394) + H2O (WATER)
Not balanced or not checked.

The same reaction in each source database:
- Rhea 74255: L-homoseryl-tRNA(Ser) + H2O = tRNA(Ser) + L-homoserine + H(+)
